EC 3.4.24.40: serralysin (BRENDA) (part 1 of 3)
Reaction: Preferential cleavage of bonds with hydrophobic residues in P1'
Class: Hydrolases > Acting on peptide bonds (peptidases) > Metalloendopeptidases
Synonyms: aeruginolysin, Alkaline protease, AMP-P, AP, APR, AprA, AprX, arazyme, calcium-regulated alkaline protease, DR2310 protease, Escherichia freundii proteinase, Extracellular metalloproteinase, LupA, More, protease B, protease C, protease I, Proteinase, Serratia marcescens metallo-, PrtA, PrtA metalloprotease, PrtC, pseudomonal serralysin, Pseudomonas aeruginosa alk. protease, Pseudomonas aeruginosa alkaline protease, Pseudomonas aeruginosa alkaline proteinase, Pseudomonas alkaline protease, psychrophilic alkaline metalloprotease, serralysin, serralysin-like metalloprotease, Serratia marcescens extracellular proteinase, Serratia marcescens metalloprotease, Serratia marcescens metalloproteinase, SlpB, SMP, thermoalkaline protease, thermostable alkaline protease, zinc proteinase

Morihara, K.; Tsuzuki, H.; Oka, T. On the specificity of Pseudomonas aeruginosa alkaline proteinase with synthetic peptides (1973), Biochim. Biophys. Acta, 309, 414-429.
Organisms: Pseudomonas aeruginosa
Substrates and products: Benzyloxycarbonyl tripeptides + H2O -> ? (overview); Benzyloxycarbonyl-Ala-Ala-Ala + H2O -> ? (cleavage site: AlaÄ+ÄAla-Ala); Benzyloxycarbonyl-Ala-Gly-Gly-Leu-Ala + H2O -> ?; Benzyloxycarbonyl-Ala-Gly-Gly-Leu-Xaa + H2O -> ? (a hydrophobic or bulky residue at P3' results in marked increase in hydrolysis); benzyloxycarbonyl-Ala-Gly-Leu-Ala + H2O -> ?; benzyloxycarbonyl-Ala-Leu-Ala + H2O -> ?; benzyloxycarbonyl-D-Ala-Gly-Leu-Ala + H2O -> ?; Benzyloxycarbonyl-Gly-Ala-Ala + H2O -> ? (cleavage site: Gly-Ala); Benzyloxycarbonyl-Gly-Gly-Gly-Leu + H2O -> ? (poor substrate); Benzyloxycarbonyl-Gly-Gly-Leu amide + H2O -> ? (poor substrate); benzyloxycarbonyl-Gly-Gly-Leu-Ala + H2O -> ?; Benzyloxycarbonyl-Gly-Leu-Ala + H2O -> ?; benzyloxycarbonyl-Gly-Leu-Gly-Ala + H2O -> ?; Benzyloxycarbonyl-Gly-Leu-Gly-Gly + H2O -> ?; Benzyloxycarbonyl-Gly-Leu-Gly-Gly-Ala + H2O -> ?; Benzyloxycarbonyl-Gly-Leu-Gly-Gly-Xaa + H2O -> ? (a hydrophobic or bulky residue at P3' results in marked increase in hydrolysis); Benzyloxycarbonyl-Gly-Leu-Leu + H2O -> ?; Benzyloxycarbonyl-Gly-Leu-Phe + H2O -> ?; Benzyloxycarbonyl-Gly-Leu-Xaa + H2O -> ? (at position Xaa with decreasing susceptibility to the enzyme: Leu, Phe or Ala, poor substrates: Gly or NH2, D-Ala); Benzyloxycarbonyl-Gly-Pro-Gly-Gly-Pro-Ala + H2O -> ?; Benzyloxycarbonyl-Phe-Ala-Ala + H2O -> ? (cleavage site: Phe-Ala); benzyloxycarbonyl-Phe-Gly-Ala + H2O -> ?; benzyloxycarbonyl-Phe-Gly-Leu-Ala + H2O -> ?; Benzyloxycarbonyl-Phe-Leu-Ala-Ala + H2O -> ? (best substrate); benzyloxycarbonyl-Phe-Phe-Ala + H2O -> ?; Benzyloxycarbonyl-Phe-Xaa-Ala + H2O -> Benzyloxycarbonyl-Phe + Xaa-Ala (susceptibility to the enzyme is Xaa-dependent, in decreasing order of efficiency: Ala, Phe, Leu, Trp or Ser or Gly); benzyloxycarbonyl-Val-Ala-Ala + H2O -> ?; Benzyloxycarbonyl-Xaa-Ala-Ala + H2O -> Benzyloxycarbonyl-Xaa + Ala-Ala (susceptibility to the enzyme is Xaa-dependent, in decreasing order of efficiency: L-Phe, Leu or Ala, Val, Gly, D-Ala); Benzyloxycarbonyl-Xaa-Gly-Leu-Ala + H2O -> ? (a hydrophobic or bulky residue at P2 results in marked increase in hydrolysis); Benzyloxycarbonyl-Xaa-Leu-Ala + H2O -> Benzyloxycarbonyl-Xaa + Leu-Ala (susceptibility to the enzyme is Xaa-dependent, in decreasing order of efficiency: L-Phe, Leu or Ala, Val, Gly, D-Ala); Benzyloxycarbonyl-Xaa-Phe-Gly-Ala + H2O -> ? (a hydrophobic or bulky residue at P2 results in marked increase in hydrolysis); Benzyloxycarbonyl-Xaa-Phe-Leu-Ala + H2O -> ? (a hydrophobic or bulky residue at P2 results in marked increase in hydrolysis); L-Ala-L-Ala-L-Ala-L-Ala + H2O -> L-Ala-L-Ala + L-Ala-L-Ala; L-Ala-L-Ala-L-Ala-L-Ala-L-Ala + H2O -> L-Ala-L-Ala + L-Ala-L-Ala-L-Ala; L-Ala-L-Ala-L-Ala-L-Ala-L-Ala-L-Ala + H2O -> L-Ala-L-Ala-L-Ala + L-Ala-L-Ala-L-Ala; L-Ala-oligopeptides + H2O -> ? (proteolytic activity increases drastically with increasing chain length from tetramer to hexamer, no substrate: dipeptide or tripeptide); elastin; tetrapeptides are poorer substrates than benzyloxycarbonyl tetrapeptides; benzyloxycarbonyl dipeptides, N-acetylated amino acid esters or amides, dipeptide amides, tripeptides, benzyloxycarbonyl-(Gly)4, benzyloxycarbonyl-(Gly)5, benzyloxycarbonyl-Gly-Leu-Gly-Gly-D-Ala; Oxidized insulin B-chain + H2O -> ? (cleavage sites); Phe-Gly-Leu-Ala + H2O -> ?
Metals and ions: Ca2+ (no activation by added Ca2+); Ca2+ (1-2 gatom/mol enzyme); Co2+ (activation); Co2+ (above 5 mM, benzoxycarbonyl-Ala-Phe-Gly-Ala as substrate); contains no significant amount of any metal except Ca2+; no activation by Mn2+; no activation by Ni2+; Zn2+ (zinc-containing metalloproteinase (not))
Inhibitors (-): benzyloxycarbonyl-D-Ala-Leu-Ala (competitive to benzyloxycarbonyl-Ala-Phe-Gly-Ala); Benzyloxycarbonyl-Gly-Leu-D-Ala (benzyloxycarbonyl-Ala-Phe-Gly-Ala as substrate); Benzyloxycarbonyl-Gly-Leu-Gly (benzyloxycarbonyl-Ala-Phe-Gly-Ala as substrate); Benzyloxycarbonyl-Gly-Leu-NH2 (benzyloxycarbonyl-Ala-Phe-Gly-Ala as substrate); Benzyloxycarbonyl-Phe-D-Leu-Ala (competitive to benzyloxycarbonyl-Ala-Phe-Gly-Ala); diisopropyl phosphofluoridate; PCMB; potato inhibitor; soybean trypsin inhibitor; tosyl-L-Phe chloromethyl ketone or tosyl-L-Lys chloromethyl ketone
KM: 0.2 mM for benzyloxycarbonyl-Phe-Phe-Ala; 0.4 mM for Benzyloxycarbonyl-Phe-Ala-Ala (benzyloxycarbonyl-Phe-Leu-Ala); 0.5 mM for Ala-Ala-Ala-Ala-Ala-Ala (benzyloxycarbonyl-Phe-L-Ala-Ala); 0.6 mM for benzyloxycarbonyl-Gly-Leu-Phe (benzyloxycarbonyl-Ala-Phe-Leu-Ala); 0.9 mM for Benzyloxycarbonyl-Gly-Leu-Leu (benzyloxycarbonyl-Gly-Phe-Leu-Ala); 1.2 mM for Ala-Ala-Ala-Ala-Ala; 1.5 mM for benzyloxycarbonyl-Ala-Leu-Ala; 1.8 mM for benzyloxycarbonyl-Phe-Gly-Ala (benzyloxycarbonyl-Phe-Ser-Ala, benzyloxycarbonyl-Leu-Ala-Ala); 2.3 mM for benzyloxycarbonyl-Phe-Gly-Leu-Ala (benzyloxycarbonyl-Ala-Leu-Gly-Gly); 2.4 mM for benzyloxycarbonyl-Gly-Leu-Gly-Ala; 2.5 mM for benzyloxycarbonyl-Val-Ala-Ala (benzyloxycarbonyl-Ala-Phe-Gly-Ala); 2.7 mM for Benzyloxycarbonyl-Ala-Ala-Ala; 2.9 mM for Benzyloxycarbonyl-Gly-Leu-Ala; 4.3 mM for Benzyloxycarbonyl-Gly-Leu-Gly-Gly-Ala; 4.8 mM for benzyloxycarbonyl-Ala-Gly-Leu-Ala; 5.3 mM for Benzyloxycarbonyl-Gly-Pro-Gly-Gly-Pro-Ala; 5.4 mM for benzyloxycarbonyl-Gly-Gly-Leu-Ala (benzyloxycarbonyl-Ala-Gly-Gly-Leu); 7.7 mM for Benzyloxycarbonyl-Gly-Ala-Ala; 8.7 mM for Ala-Ala-Ala-Ala; 11 mM for Benzyloxycarbonyl-Gly-Leu-Gly-Gly; 17.3 mM for Phe-Gly-Leu-Ala; 20 mM for benzyloxycarbonyl-D-Ala-Gly-Leu-Ala
Molecular weight: 48400 Da (Pseudomonas aeruginosa, sedimentation velocity centrifugation)
pH optimum: pI: 4; 7 (benzyloxycarbonyl-Phe-Ala-Ala or benzyloxycarbonyl-Ala-Phe-Gly-Ala as substrate)

Harada, S.; Nagara, A.; Kurisu, G.; Kai, Y. Crystallization and preliminary X-ray studies of a protease from Pseudomonas aeruginosa (1993), J. Mol. Biol., 230, 1315-1316.
Organisms: Pseudomonas aeruginosa
Metals and ions: Zn2+ (zinc-binding motif: His-Glu-Xaa-Xaa-His)
Crystal structure: Pseudomonas aeruginosa

Miyatake, H.; Hata, Y.; Fujii, T.; Hamada, K.; Morihara, K.; Katsube, Y. Crystal structure of the unliganded alkaline protease from Pseudomonas aeruginosa IFO3080 and its conformational changes on ligand binding (1995), J. Biochem., 118, 474-479.
Organisms: Pseudomonas aeruginosa
Metals and ions: Zn2+ (active site ion); Zn2+ (zinc-containing metalloproteinase)
Crystal structure: Pseudomonas aeruginosa

Nakajima, M.; Mizusawa, K.; Yoshida, F. Purification and properties of an extracellular proteinase of psychrophilic Escherichia freundii (1974), Eur. J. Biochem., 44, 87-96.
Organisms: Citrobacter freundii
Protein: psychrophilic strain B-3038
Substrates and products: casein + H2O -> ?
Metals and ions: Ca2+ (requirement); Co2+ (activation); Co2+ (1 mM, at pH 10, not at pH 7); atomic absorption spectroscopy; magnesium, manganese, cobalt, copper or iron; Zn2+ (zinc-containing metalloproteinase)
Inhibitors (-): 1,10-phenanthroline (1 mM); 2,2'-bipyridyl (5 mM); 8-hydroxyquinoline (0.1 mM at pH 10, 5 mM at pH 7); benzalkonium chloride; Cd2+ (at pH 10, not at pH 7); EDTA (0.1 mM at pH 10, 5 mM at pH 7); Hg2+; KCN (at pH 10, no inhibition at pH 7.5); 2-mercaptoethanol; diisopropyl phosphofluoridate; iodine, ovomucoid; monoiodoacetic acid; PCMB; potato inhibitor; soybean trypsin inhibitor; N-bromosuccinimide (strong); Ni2+ (at pH 10, not at pH 7); Sodium thioglycolate (1 mM, at pH 10, no inhibition at pH 7.5)
Specific activity: 2174 µmol/min/mg
Localisation: extracellular
Source tissue: culture supernatant
Post-translational modification: glycoprotein (0.69 mol sugar/mol enzyme)
Subunits: monomer (1 * 51000, Escherichia freundii, SDS-PAGE)
Molecular weight: amino acid composition; 45000 Da (Escherichia freundii, gel filtration); 45400 Da (Escherichia freundii, minimum MW calculated on the basis of zinc content); 45800 Da (Escherichia freundii, sedimentation equilibrium studies); 51000 Da (1 * 51000, Escherichia freundii, SDS-PAGE)
pH optimum: pI: 5.2; 10
pH range: 7.2-10.8 (about half-maximal activity at pH 7.2 and 10.8)
Temperature optimum: 25 °C (at pH 10, in sodium carbonate buffer); 40 °C (at pH 8, in phosphate buffer)
pH stability: 5-10 (3 h, stable at 30°C); 6-8.5 (1 h, stable at 30°C); 6.5 (10 min, stable below 45°C); 10 (10 min, stable below 25°C, inactivation at 35°C)
Thermal stability: 20 °C (3 h, stable at pH 5-10); 25 °C (and below, 10 min stable at pH 10); 30 °C (1 h, stable at pH 6-8.5); 35 °C (10 min, pH 10, inactivation); 45 °C (and below, 10 min stable at pH 6.5); 55 °C (10 min, inactivation, CaCl2 does not stabilize)
Stability: Unstable in the presence of 10 mM CaCl2
Storage: 0°C, pH 4.5-11.5, 1 day

Lyerly, D.; Kreger, A. Purification and characterization of a Serratia marcescens metalloprotease (1979), Infect. Immun., 24, 411-421.
Organisms: Serratia marcescens, Serratia marcescens BG
Substrates and products: azocasein + H2O -> ? [Serratia marcescens, Serratia marcescens BG]
Metals and ions: Ca2+ (requirement) [Serratia marcescens]; Ca2+ (7 gatom/mol enzyme) [Serratia marcescens]; Co2+ (not) [Serratia marcescens]; Mg2+ (not) [Serratia marcescens]; no activation by Fe3+, Mg2+ [Serratia marcescens]; no activation by Mn2+ [Serratia marcescens]; Zn2+ (added Zn2+ inhibits) [Serratia marcescens]; Zn2+ (zinc-containing metalloproteinase) [Serratia marcescens]
Inhibitors (-): 1,10-phenanthroline (reversible by dialysis, Mg2+ or Co2+ partially restores; strong) [Serratia marcescens]; 2,2'-bipyridyl (weak) [Serratia marcescens]; Ag2+ (strong) [Serratia marcescens]; Co2+ (weak) [Serratia marcescens]; Cu2+ [Serratia marcescens]; Cysteine hydrochloride (weak) [Serratia marcescens]; DTT [Serratia marcescens]; EDTA (Ca2+ (partially); Cu2+ restores partially; more effective at acidic pH; partially reversible by dialysis) [Serratia marcescens]; Fe2+ [Serratia marcescens]; Hg2+ [Serratia marcescens]; KMnO4 [Serratia marcescens]; Lima bean, human pancreatic or egg white trypsin inhibitor, human alpha1-antitrypsin; no inhibition by Mg2+, Mn2+, Ca2+, Ba2+, NaCN, NaN3, sodium arsenite, p-hydroxymercuribenzoate; soybean trypsin inhibitor [Serratia marcescens]; N-bromosuccinimide (strong) [Serratia marcescens]; N-ethylmaleimide (weak) [Serratia marcescens]; nitrilotriacetate (weak) [Serratia marcescens]; Pb2+ [Serratia marcescens]; PMSF (not) [Serratia marcescens]; Sodium thioglycolate (weak) [Serratia marcescens]; Zn2+ (strong) [Serratia marcescens]
Localisation: extracellular [Serratia marcescens]
Source tissue: culture supernatant [Serratia marcescens]
Subunits: monomer (1 * 52500, Serratia marcescens, SDS-PAGE) [Serratia marcescens]
Molecular weight: amino acid composition [Serratia marcescens]; 44000 Da (Serratia marcescens, gel filtration) [Serratia marcescens]; 52500 Da (1 * 52500, Serratia marcescens, SDS-PAGE) [Serratia marcescens]
pH optimum: pI: 5.3-5.4 [Serratia marcescens]; 5.5-7.5 (azocasein as substrate) [Serratia marcescens]
pH stability: 2-4 (inactivation) [Serratia marcescens]; 5-10 (1 h, at room temperature) [Serratia marcescens]; 7.5 (15 min, stable at 25-45°C) [Serratia marcescens]
Thermal stability: 20 °C (1 h, pH 5-10) [Serratia marcescens]; 25-45 °C (15 min, stable at pH 7.5) [Serratia marcescens]; 60 °C (15 min, inactivation) [Serratia marcescens]
Storage: 4°C, 5 mg enzyme/ml deionized glass-distilled water, 1 day [Serratia marcescens]

Decedue, C.J.; Broussard, E.A.; Larson, A.D.; Braymer, H.D. Purification and characterization of the extracellular proteinase of Serratia marcescens (1979), Biochim. Biophys. Acta, 569, 293-301.
Organisms: Serratia marcescens
Protein: derepressed strain
Substrates and products: Aminoethylated lysozyme + H2O -> ?; C-terminal octapeptide of glucagon + H2O -> ? (cleavage sites); Carboxymethyl-beta-insulin + H2O -> ? (cleavage sites); casein + H2O -> ?; Glucagon + H2O -> ? (cleavage sites); Hemoglobin + H2O -> ?; no substrates are small peptides; minimum peptide size: hexapeptide; no esterase activity: no substrates are N-benzoyl-L-Arg ethyl ester or N-benzoyl-L-Tyr ethyl esters; N-terminal hexapeptide of glucagon + H2O -> ? (cleavage sites); Ribonuclease + H2O -> ?; Tryptic insulin heptapeptide + H2O -> ? (cleavage sites)
Inhibitors (-): 1,10-phenanthroline (neither Ca2+, Zn2+ nor Fe2+ restores); EDTA (Ca2+ (not) restores; Fe2+ (not); Zn2+ (not))
Localisation: extracellular
Source tissue: culture supernatant
Subunits: monomer (1 * 47500, Serratia marcescens, SDS-PAGE)
Molecular weight: amino acid composition; 47500 Da (1 * 47500, Serratia marcescens, SDS-PAGE); 51900 Da (Serratia marcescens, sedimentation equilibrium centrifugation)
pH range: 7.5-10.6
Storage: -70°C, lyophilized Serratia marcescens enzyme, several months
Purification: to near homogeneity

Virca, G.D.; Lyerly, D.; Kreger, A.; Travis, J. Inactivation of human plasma alpha 1-proteinase inhibitor by a metalloproteinase from Serratia marcescens (1982), Biochim. Biophys. Acta, 704, 267-271.
Organisms: Serratia marcescens
Substrates and products: Human alpha1-proteinase inhibitor + H2O -> ? (MW 52000); trypsin-alpha1-proteinase inhibitor complex

Kim,.K.S.; Kim, T.U.; Kim, I.J.; Byun, S.M.; Shin, Y.C. Characterization of a metalloprotease inhibitor protein (SmaPI) of Serratia marcescens (1995), Appl. Environ. Microbiol., 61, 3035-3041.
Organisms: Serratia marcescens
Protein: wild-type
Substrates and products: azocasein + H2O -> ?
Inhibitors (-): Periplasmic endogen inhibitor peptide of Serratia marcescens (recombinant and native form, pH- and heat-stable protein, inhibition at 1:1 molar ratio, highly specific for Serratia marcescens proteinase, mechanism)
Localisation: extracellular
Subunits: monomer (1 * 50000, Serratia marcescens, SDS-PAGE)
Molecular weight: 50000 Da (Serratia marcescens, SDS-PAGE)
pH optimum: pI: 8.2
Cloning: expressed in Escherichia coli; expressed in Serratia marcescens strain pSP2; Serratia marcescens (wild-type)

Maeda, H.; Morihara, K. Serralysin and related bacterial proteinases (1995), Methods Enzymol., 248, 395-413.
Organisms: Citrobacter freundii, Proteus mirabilis, Pseudomonas aeruginosa, Pseudomonas fragi, Serratia sp. E-15, Dickeya chrysanthemi, Serratia marcescens
Protein: plant pathogen [Dickeya chrysanthemi]; strain kums 3958 (clinical isolate) [Serratia marcescens]
Substrates and products: 2-Aminobenzoyl-Gly-Phe-Arg-Leu-Leu 4-nitrobenzyl amide + H2O -> ? (Pseudomonas aeruginosa alkaline proteinase and MW 52000 Serratia enzyme) [Pseudomonas aeruginosa, Serratia marcescens]; 2-Aminobenzoyl-Gly-Phe-Arg-Xaa 4-nitrobenzyl amide + H2O -> ? (Xaa is Gly, Ala, Val, Leu or Phe, Pseudomonas aeruginosa alkaline proteinase and MW 52000 Serratia enzyme) [Pseudomonas aeruginosa, Serratia marcescens]; Azocoll + H2O -> ? [Serratia marcescens]; Benzyloxycarbonyl-Ala-Ala-Ala + H2O -> ? [Pseudomonas aeruginosa]; Benzyloxycarbonyl-Ala-Gly-Gly-Leu + H2O -> ? [Pseudomonas aeruginosa]; Benzyloxycarbonyl-Ala-Gly-Gly-Leu-Ala + H2O -> ? [Pseudomonas aeruginosa]; Benzyloxycarbonyl-Ala-Phe-Gly-Ala + H2O -> ? [Pseudomonas aeruginosa]; Benzyloxycarbonyl-Ala-Phe-Leu-Ala + H2O -> ? [Pseudomonas aeruginosa]; Benzyloxycarbonyl-Gly-Ala-Ala + H2O -> ? [Pseudomonas aeruginosa]; benzyloxycarbonyl-Gly-Gly-Leu-Ala + H2O -> ? [Pseudomonas aeruginosa]; Benzyloxycarbonyl-Gly-Leu-Gly-Gly + H2O -> ? [Pseudomonas aeruginosa]; Benzyloxycarbonyl-Gly-Leu-Gly-Gly-Ala + H2O -> ? [Pseudomonas aeruginosa]; Benzyloxycarbonyl-Gly-Leu-Phe + H2O -> ? [Pseudomonas aeruginosa]; Benzyloxycarbonyl-Gly-Pro-Gly-Gly-Pro-Ala + H2O -> ? [Pseudomonas aeruginosa]; Benzyloxycarbonyl-Phe-Ala-Ala + H2O -> ? [Pseudomonas aeruginosa]; Benzyloxycarbonyl-Phe-Arg 4-methylcoumarin 7-amide + H2O -> Benzyloxycarbonyl-Phe-Arg + 7-amino-4-methylcoumarin (Pseudomonas aeruginosa alkaline proteinase and MW 52000 Serratia enzyme) [Pseudomonas aeruginosa, Serratia marcescens]; benzyloxycarbonyl-Val-Ala-Ala + H2O -> ? [Pseudomonas aeruginosa]; casein + H2O -> ? [Pseudomonas aeruginosa, Serratia marcescens, Proteus mirabilis, Pseudomonas fragi, Dickeya chrysanthemi, Citrobacter freundii, Serratia sp. E-15]; Gelatin + H2O -> ? [Pseudomonas aeruginosa, Dickeya chrysanthemi]; Immunoglobulin A1 + H2O -> ? (Serratia marcescens, MW 56000 enzyme, predominantly interdomain cleavage at hinge region) [Serratia marcescens]; Immunoglobulin A2 + H2O -> ? (Serratia marcescens, MW 56000 enzyme, predominantly interdomain cleavage at hinge region) [Serratia marcescens]; Immunoglobulin G1 + H2O -> ? (Serratia marcescens, MW 56000 enzyme, predominantly interdomain cleavage at hinge region) [Serratia marcescens]; Immunoglobulin G2 + H2O -> ? (Serratia marcescens, MW 56000 enzyme, predominantly interdomain cleavage at hinge region) [Serratia marcescens]; Immunoglobulin G3 + H2O -> ? (Serratia marcescens, MW 56000 enzyme, predominantly interdomain cleavage at hinge region) [Serratia marcescens]; Immunoglobulin G4 + H2O -> ? (Serratia marcescens, MW 56000 enzyme, predominantly interdomain cleavage at hinge region) [Serratia marcescens]; elastin [Pseudomonas aeruginosa]; broad substrate side-chain specificity: hydrophobic amino acid residues at P2 and P2' are favorable [Pseudomonas aeruginosa]; Oxidized insulin B-chain + H2O -> ? (cleavage specificity of Pseudomonas aeruginosa, Pseudomonas fragi, Serratia sp. and Proteus mirabilis enzyme) [Pseudomonas aeruginosa, Proteus mirabilis, Pseudomonas fragi, Serratia sp. E-15]; Plasma fibronectin + H2O -> ? (Serratia marcescens MW 52000 enzyme, cleavage sites) [Serratia marcescens]; Plasma fibronectin + H2O -> ? (from pig) [Serratia marcescens]; Pro-Phe-Arg 4-methylcoumarin 7-amide + H2O -> Pro-Phe-Arg + 7-amino-4-methylcoumarin (Pseudomonas aeruginosa alkaline proteinase and MW 52000 Serratia enzyme) [Pseudomonas aeruginosa, Serratia marcescens]
Metals and ions: Ca2+ [Pseudomonas aeruginosa, Dickeya chrysanthemi, Citrobacter freundii]; Ca2+ (weakly restores activity after EDTA treatment, Serratia marcescens MW 56000 and MW 60000 enzymes) [Serratia marcescens]; Co2+ (activation) [Pseudomonas aeruginosa, Serratia marcescens, Citrobacter freundii]; Fe2+ (restores activity after EDTA treatment, Serratia marcescens MW 56000 enzyme, not MW 60000 enzyme) [Serratia marcescens]; Zn2+ (restores activity after EDTA treatment (Serratia marcescens MW 56000 and MW 60000 enzymes)) [Serratia marcescens]; Zn2+ (1 gatom/mol enzyme (Serratia marcescens, Serratia sp., Serratia piscatrum)) [Serratia marcescens, Serratia sp. E-15]; Zn2+ (1 mol/mol enzyme) [Serratia marcescens, Serratia sp. E-15]; Zn2+ (zinc-binding motif: His-Glu-Xaa-Xaa-His) [Pseudomonas aeruginosa, Serratia marcescens, Dickeya chrysanthemi, Serratia sp. E-15]; Zn2+ (zinc-binding motif: His-Glu-Xaa-Xaa-His (Pseudomonas aeruginosa, Erwinia chrysanthemi, Serratia sp. E-15)) [Pseudomonas aeruginosa, Dickeya chrysanthemi, Serratia sp. E-15]; Zn2+ (zinc-containing metalloproteinase) [Pseudomonas aeruginosa, Serratia marcescens, Dickeya chrysanthemi, Citrobacter freundii, Serratia sp. E-15]
Inhibitors (-): 1,10-phenanthroline [Citrobacter freundii, Pseudomonas aeruginosa]; 1,10-phenanthroline (Serratia marcescens enzyme) [Serratia marcescens]; antipain (only Serratia marcescens MW 56000 enzyme) [Serratia marcescens]; Cysteine hydrochloride (not Serratia marcescens enzyme) [Citrobacter freundii, Dickeya chrysanthemi, Proteus mirabilis, Pseudomonas aeruginosa, Pseudomonas fragi, Serratia marcescens, Serratia sp. E-15]; DTT (weak, Serratia marcescens) [Citrobacter freundii, Dickeya chrysanthemi, Proteus mirabilis, Pseudomonas aeruginosa, Pseudomonas fragi, Serratia marcescens, Serratia sp. E-15]; EDTA (Mn2+) [Citrobacter freundii, Pseudomonas aeruginosa]; EDTA [Dickeya chrysanthemi]; EDTA (Ca2+ (MW 56000 and MW 60000 enzyme); Ca2+ (partially); Co2+ (Serratia sp. E-16 enzyme); Cu2+ (not); Fe2+ (only MW 56000 enzyme); Mg2+ (not); Serratia enzymes; Zn2+ (MW 56000 and MW 60000 enzyme)) [Serratia marcescens]; leupeptin (weak, only Serratia marcescens MW 56000 enzyme) [Serratia marcescens]; 2-mercaptoethanol (Serratia marcescens); diisopropyl phosphofluoridate (Serratia marcescens); GSH, EGTA (Serratia marcescens), phosphoramidon, zincov (i.e. 2-(N-hydroxycarboxamido)-4-methylpentanoyl-L-Ala-glycinamide, thermolysin inhibitor); monoiodoacetic acid (Serratia marcescens) [Serratia marcescens]; N-ethylmaleimide (not (Serratia marcescens enzyme)) [Citrobacter freundii, Dickeya chrysanthemi, Proteus mirabilis, Pseudomonas aeruginosa, Pseudomonas fragi, Serratia marcescens, Serratia sp. E-15]; PMSF (weak, Serratia marcescens) [Serratia marcescens]; Tetramethylenepentamine (Serratia marcescens) [Serratia marcescens]
KM: 0.4 mM for Benzyloxycarbonyl-Phe-Ala-Ala [Pseudomonas aeruginosa]; 0.6 mM for benzyloxycarbonyl-Gly-Leu-Phe (benzyloxycarbonyl-Ala-Phe-Leu-Ala) [Pseudomonas aeruginosa]; 2.5 mM for benzyloxycarbonyl-Val-Ala-Ala (benzyloxycarbonyl-Ala-Phe-Gly-Ala) [Pseudomonas aeruginosa]; 2.7 mM for Benzyloxycarbonyl-Ala-Ala-Ala [Pseudomonas aeruginosa]; 4.3 mM for Benzyloxycarbonyl-Gly-Leu-Gly-Gly-Ala [Pseudomonas aeruginosa]; 5.3 mM for Benzyloxycarbonyl-Gly-Pro-Gly-Gly-Pro-Ala [Pseudomonas aeruginosa]; 5.4 mM for benzyloxycarbonyl-Gly-Gly-Leu-Ala (benzyloxycarbonyl-Ala-Gly-Gly-Leu) [Pseudomonas aeruginosa]; 7.7 mM for Benzyloxycarbonyl-Gly-Ala-Ala [Pseudomonas aeruginosa]; 11 mM for Benzyloxycarbonyl-Gly-Leu-Gly-Gly [Pseudomonas aeruginosa]
Localisation: extracellular [Pseudomonas aeruginosa, Serratia marcescens, Proteus mirabilis, Pseudomonas fragi, Dickeya chrysanthemi, Citrobacter freundii, Serratia sp. E-15]
Molecular weight: primary structure of Serratia sp., Erwinia chrysanthemi and Pseudomonas aeruginosa enzyme, tertiary structure of Serratia sp. and Pseudomonas aeruginosa enzyme [Pseudomonas aeruginosa, Serratia marcescens, Dickeya chrysanthemi, Citrobacter freundii, Serratia sp. E-15]; 49500 Da (Pseudomonas aeruginosa, deduced from nucleotide sequence) [Pseudomonas aeruginosa]; 50600 Da (Serratia piscatrum, deduced from nucleotide sequence) [Serratia sp. E-15]; 56000 Da (Serratia marcescens, strain kums, two enzymes: MW 56000 and MW 60000) [Serratia marcescens]; 60000 Da (Serratia marcescens, two enzymes: MW 56000 and MW 60000) [Serratia marcescens]
pH optimum: 6-10 (broad) [Pseudomonas aeruginosa, Serratia marcescens]
Storage: -70°C, lyophilized Serratia marcescens enzyme, several months [Serratia marcescens]
Crystal structure: Pseudomonas aeruginosa [Pseudomonas aeruginosa]
Purification: 2 immunologically not related enzymes: MW 56000 and MW 60000 [Serratia marcescens]
Names used: belongs to serralysin subfamily M12 [Pseudomonas aeruginosa, Serratia marcescens, Proteus mirabilis, Pseudomonas fragi, Dickeya chrysanthemi, Citrobacter freundii, Serratia sp. E-15]

Morihara, K. Pseudomonas aeruginosa proteinase. I. Purification and general properties (1963), Biochim. Biophys. Acta, 73, 113-124.
Organisms: Pseudomonas aeruginosa
Substrates and products: casein + H2O -> ?; Egg albumin + H2O -> ?; Gelatin + H2O -> ?; Hemoglobin + H2O -> ?; benzoyl-L-Arg amide, acetyl-L-Tyr ethyl ester, carbobenzoxy-Glu-Tyr, carbobenzoxy-Gly-Phe, L-Leu amide; collagen
Inhibitors (-): 1,10-phenanthroline (10 mM; strong); 2,2'-bipyridyl (not); Cu2+; EDTA (Co2+; Mn2+; strong, 5 mM); Fe2+ (strong); Hg2+; KCN (not); KMnO4; citrate, NaF, oxalate; diisopropyl phosphofluoridate; monoiodoacetic acid; PCMB; potato inhibitor; soybean trypsin inhibitor; N-bromosuccinimide; Pb2+; Sodium thioglycolate (not); Urea
Source tissue: culture supernatant
pH optimum: pI: 4; 7-9 (egg white albumin, hemoglobin as substrates); 8-9 (casein as substrate)
pH range: 6-10 (about half-maximal activity at pH 6 and about 80% of maximal activity at pH 10, casein as substrate, about 75% of maximal activity at pH 6 and about 60% of maximal activity at pH 10, egg white albumin as substrate); 6.5-10 (about half-maximal activity at pH 6.5 and about 65% of maximal activity at pH 10, hemoglobin as substrate)
Temperature optimum: 60 °C
Temperature range: 42-62 °C (about half-maximal activity at 42°C and 62°C)
pH stability: 3.5-11 (stable in this range); 5-9 (10 min, fairly stable at 30°C)
Thermal stability: 30 °C (pH 5-9, fairly stable); 50 °C (below, 10 min, fairly stable at neutral pH-values); 55 °C (10 min, partly unstable in distilled water, 100 mM phosphate or 10 mM CaCl2 stabilizes); 63 °C (10 min, inactivation in the presence of stabilizing agents)
Crystal structure: Pseudomonas aeruginosa

Inoue, H.; Nakagawa, T.; Morihara, K. Pseudomonas aeruginosa proteinase. II. Molecular weight and molecular dimension (1963), Biochim. Biophys. Acta, 73, 125-131.
Organisms: Pseudomonas aeruginosa
Molecular weight: 48400 Pseudomonas aeruginosa, sedimentation velocity centrifugation Pseudomonas aeruginosa

Doerr, M.; Traub, W.H. Purification and characterization of two Serratia marcescens proteases (1984), Zentralbl. Bakteriol. Mikrobiol. Hyg. A, 257, 6-19.
Organisms: Serratia marcescens
Protein: strains SF 178, SH 186 (both serotype 06/014:H12 and bacitrocin type 18)
Substrates and products: azocasein + H2O -> ?
Metals and ions: Zn2+ (zinc-containing metalloproteinase)
Localisation: extracellular
Source tissue: culture supernatant
Subunits: monomer (1 * 54400, Serratia marcescens, SDS-PAGE)
Molecular weight: amino acid sequences; 54400 Da (1 * 54400, Serratia marcescens, SDS-PAGE)
pH optimum: pI: 5.4 and 5.5 (microheterogeneity in isoelectric focusing); 6-7 (two optima: 6-7 and 8-10, strain SF 178); 7 (2 optima: 7 and 9, strain SH 186); 8-10 (two optima: 6-7 and 8-10, strain SF 178); 9 (2 optima: 7 and 9, strain SH 186)
Temperature optimum: 30 °C (azocasein as substrate)

McGowan, E.B.; Detwiler, T.C. Differential effect of Serratia protease on platelet surface glycoproteins Ib and V (1985), Blood, 65, 1033-1035.
Organisms: Serratia marcescens
Substrates and products: Glycoprotein G + H2O -> ? (i.e. thrombin-sensitive protein, thrombospondin, MW 190000); Human platelet surface glycoprotein Ib + H2O -> ?; human platelet surface glycoprotein V

Choi, B.B.; Kim, S.S. Reversible inactivation of Serratia protease by 5,5'-dithiobis (2-nitrobenzoate) (1986), Han'guk Saenghwa Hak Hoe Chi, 19, 287-293.
Organisms: Serratia marcescens
Inhibitors (-): DTNB (reversible, synergism with pyridoxal 5'-phosphate or phenylglyoxal); DTT (not); IAA; PCMB; N-ethylmaleimide (not (Serratia marcescens enzyme)); Phenylglyoxal (synergism with DTNB); pyridoxal 5'-phosphate (synergism with DTNB)

Nakahama, K.; Yoshimura, K.; Marumoto, R.; Kikuchi, M.; Lee, I.S.; Hase, T.; Matsubara, H. Cloning and sequencing of Serratia protease gene (1986), Nucleic Acids Res., 14, 5843-5855.
Organisms: Serratia sp. E-15
Metals and ions: Zn2+ (zinc-containing metalloproteinase)
Localisation: cytosol (recombinant enzyme from Serratia sp., expressed in Escherichia coli); extracellular
Source tissue: culture supernatant (recombinant enzyme of Serratia piscatrum expressed in Serratia marcescens)
Molecular weight: amino acid composition; 50630 Da (Serratia piscatrum, deduced from nucleotide sequence)
Cloning: expressed in Escherichia coli; expressed in Serratia marcescens; Serratia piscatrum

Molla, A.; Tanase, S.; Hong, Y.; Maeda, H. Interdomain cleavage of plasma fibronectin by zinc-metalloproteinase from Serratia marcescens (1988), Biochim. Biophys. Acta, 955, 77-85.
Organisms: Serratia marcescens
Natural substrates and products: important factor in virulence seen in several microbial diseases caused by Pseudomonas aeruginosa and Serratia marcescens, e.g. corneal ulcers and pneumonia, inducible enzyme
Substrates and products: Plasma fibronectin + H2O -> ? (Serratia marcescens MW 52000 enzyme, cleavage sites); Plasma fibronectin + H2O -> ? (from pig)
Localisation: extracellular

Dahler, G.S.; Barras, F.; Keen, N.T. Cloning of genes encoding extracellular metalloproteases from Erwinia chrysanthemi EC16 (1990), J. Bacteriol., 172, 5803-5815.
Organisms: Dickeya chrysanthemi
Protein: plant pathogen
Substrates and products: Gelatin + H2O -> ?; hide powder azure + H2O -> ?
Metals and ions: Ca2+ (activation); Mg2+ (activation); no activation by Rb2+; Zn2+ (zinc-containing metalloproteinase (not))
Inhibitors (-): EDTA; Periplasmic endogen inhibitor peptide of Serratia marcescens
Localisation: extracellular
Subunits: x * 50000, Erwinia chrysanthemi, wild-type enzyme or recombinant protease C, SDS-PAGE, x * 50000-52500, Erwinia chrysanthemi, 3 recombinant proteases A-C, SDS-PAGE
Molecular weight: 50000 Da (Erwinia chrysanthemi, wild-type enzyme or recombinant protease C, SDS-PAGE); 51100 Da (Erwinia chrysanthemi, recombinant protease C, calculated from nucleotide sequence)
pH optimum: pI: 5.25 (calculated value)
Cloning: Erwinia chrysanthemi; expressed in Escherichia coli

Bode, W.; Gomis-Ruth, F.X.; Stöckler, W. Astacins, serralysins, snake venom and matrix metalloproteinases exhibit identical zinc-binding environments (HEXXHXXGXXH and Met-turn) and topologies and should be grouped into a common family, the metzincins (1993), FEBS Lett., 331, 134-140.
Organisms: Dickeya chrysanthemi, Pseudomonas aeruginosa, Serratia marcescens
Protein: plant pathogen [Dickeya chrysanthemi]
Metals and ions: Zn2+ (zinc-binding consensus sequence in comparison to astacins, snake venom, matrix metalloproteinases) [Pseudomonas aeruginosa, Serratia marcescens, Dickeya chrysanthemi]; Zn2+ (zinc-containing metalloproteinase) [Pseudomonas aeruginosa, Serratia marcescens, Dickeya chrysanthemi]
Molecular weight: amino acid sequence alignment [Pseudomonas aeruginosa, Serratia marcescens, Dickeya chrysanthemi]
Crystal structure: Pseudomonas aeruginosa [Pseudomonas aeruginosa]
Names used: subfamily serralysins together with astacins, snake venom and matrix metalloproteinases should be grouped into a common family, the metzincins (closely related to the thermolysin family) [Pseudomonas aeruginosa, Serratia marcescens, Dickeya chrysanthemi]

Kim, N.; Kim, S.I. Metal ion relevance for the stability and activity of a 52-kDa Serratia proteinase (1993), Biosci. Biotechnol. Biochem., 57, 29-33.
Organisms: Serratia marcescens
Substrates and products: Azocoll + H2O -> ?
Metals and ions: Zn2+ (zinc-containing metalloproteinase)
Inhibitors (-): EDTA (Ca2+ (restored activity higher than native activity); enhances inhibition by guanidine-HCl; Fe2+ (partially); Mg2+; Mn2+ (restored activity higher than native activity); no reactivation by K+; Zn2+ (restored activity higher than native activity)); Guanidine-HCl (enhanced by EDTA); PCMB; PMSF (not); Tetraethylenepentamine (zinc-specific chelator)
Localisation: extracellular
Subunits: monomer (1 * 52000, Serratia marcescens, SDS-PAGE)
Molecular weight: 52000 Da (1 * 52000, Serratia marcescens, SDS-PAGE)
Thermal stability: thermal unfolding profiles; 55 °C (the selective substitution of Ca2+ for functional zinc does not change stability below 55°¦C); 60 °C (inactivation in 20 mM Tris-HCl buffer, pH 7, stable in the presence of tetraethylenepentamine or CaCl2)